# 2-Chloro-2-hydroxyethyl-CoM <=> Acetyl-CoA
KEGG reaction R11900

## Equation
2-Chloro-2-hydroxyethyl-CoM <=> Acetyl-CoA

## Compounds
- Acetyl-CoA (C00024, C23H38N7O17P3S)
- 2-Chloro-2-hydroxyethyl-CoM (C21753, C4H9ClO4S2)

## Pathways
- Chloroalkane and chloroalkene degradation (map00625)
- Microbial metabolism in diverse environments (map01120)

## Comment
- unclear reaction
